Pathway figure: Tumor-Derived Exosomes (TEX) in Shaping Anti-Tumor Immune Competence
Paper: The Role of Tumor-Derived Exosomes (TEX) in Shaping Anti-Tumor Immune Competence. Theresa L. Whiteside. Cells. 2021 Nov;10(11):3054. PMC8616398, F1

Caption: A schematic view of intracellular and extracellular adenosinergic pathways in the tumor microenvironment (TME). Tumor cells operate a canonical ATP/CD39/CD73 pathway and non-canonical NAD+CD38/CD203 pathway. The canonical pathway involves sequential hydrolysis of ATP to ADP to AMP mediated by CD39 and CD73 to produce ADO. The non-canonical pathway involves the use of NAD+ as a substrate by CD38 to generate ADP-ribose, which is processed by CD203a to AMP and then by CD73 to ADO. Once generated, ADO is either metabolized to inosine by adenosine deaminase (cADA) or transported to the extracellular space by nucleoside transporters. Extracelular (e)ADO interacts with ADORs (type 1 purinergic (P1) receptors) broadly expressed on all cells in the TME, including tumor cells. ADO signals may be inhibitory or stimulatory, depending on the type of adenosine receptors (ADORs: A1, A2a, A2b, A3). Tumor cells produce and release extracellular vesicles called exosomes (TEX). These are released into extracellular space in large numbers and carry surface ectonucleotidases CD39/CD73. In the presence of ATP excess in the TME, TEX produce ADO. They also carry intraluminal ADO and deliver it to recipient cells upon uptake into cytosol. TEX also deliver biologically active CD39/CD73 to recipient cells, providing them with the enzymatic capability to metabolize ATP into ADO. TEX emerge as a major driver of ADO-mediated signaling in the TME.
